Pathway: AMP biosynthesis via salvage pathway
Organism: Wolbachia sp. subsp. Brugia malayi (strain TRS)

Class: Purine metabolism

Sub-pathway: AMP from ADP
Step 1 of 1: Adenylate kinase, gene adk (Wbm0321), UniProt Q5GSW4, EC 2.7.4.3
  AMP + ATP = 2 ADP [RHEA:12973]
  Location: Cytoplasm
  Evidence for the pathway: by sequence model
